Metabolic rewiring induced by hypoxia
Hypoxia Dictates Metabolic Rewiring of Tumors: Implications for Chemoresistance. Dimas Carolina Belisario, et al. Cells. 2020 Dec;9(12):2598. PMC7761956, F1

Metabolic rewiring induced by hypoxia. (A) In normoxic tumor areas, glucose taken up by glucose transporter 1 (GLUT1) and transformed by glycolysis into pyruvate is mainly oxidized into Acetyl-Coenzyme A (AcCoA) by pyruvate dehydrogenase (PDH), fueling the tricarboxylic acid (TCA) cycle and the electron transport chain to produce ATP. By contrast, lactic fermentation is low. Fatty acid (FAs) oxidation (FAO) prevails over FA and triglyceride (TG) synthesis, further producing AcCoA entering the TCA cycle. The oxidative metabolism of glutamine (Gln) is a third anaplerotic pathway of TCA cycle. (B) Hypoxia enhances glucose uptake via GLUT1 and metabolism into lactate, thanks to the hypoxia-inducible factor (HIF)-1α-dependent upregulation of glycolytic enzymes, lactate dehydrogenase (LDH), and pyruvate dehydrogenase kinase 1 that inhibits PDH. In this way, cancer cells produce huge amounts of lactate, exported by the hypoxia-sensitive gene mono-carboxylate transporter 4 (MCT4) and H+, buffered by other HIF-1α-targeted genes, such as carbonic anhydrase (CA) IX and XII. Part of lactate can enter the mitochondria via MCT, and is transformed into pyruvate by mitochondrial LDH, fueling TCA cycle. Notwithstanding such anaplerosis, TCA and electron transport chain (ETC) are reduced in hypoxic tumors that aberrantly reduce O2 into reactive oxygen species (ROS). Amino acids (AAs) uptake is increased thanks to the upregulation of xCT and L-type amino acid transporter 1 (LAT1), also induced by HIF-1α. The catabolism of Gln and glutamate (Glu), however, not only fuels TCA cycle, since it is mainly used to synthesize glutathione (GSH) or produce α-ketoglutarate (αKG) that is reduced into citrate and NADPH via the reductive glutamine metabolism, providing carbons for FA and triglycerides (TGs) synthesis. Dotted arrows: down-modulated metabolic pathways; solid arrows: up-regulated metabolic pathways.
